Data on one enzyme class from the literature (BRENDA) (part 7 of 8)
Reaction: (7R)-7-(4-carboxybutanamido)cephalosporanate + H2O = (7R)-7-aminocephalosporanate + Glutarate

Variants (continued):
- Y270F (50.4% of wild-type activity with glutaryl-7-aminocephalosporanic acid as substrate, 46.1% of wild-type activity with cephalosporin C as substrate. The ratio of turnover number to Km-value with cephalosporin C as substrate is 2.6fold lower than the wild-type ratio); Pseudomonas sp. [Ishii 1995]
- Y270L (28.1% of wild-type activity with glutaryl-7-aminocephalosporanic acid as substrate, 32.3% of wild-type activity with cephalosporin C as substrate); Pseudomonas sp. [Ishii 1995]
- Y270S (61.7% of wild-type activity with glutaryl-7-aminocephalosporanic acid as substrate, 28.3% of wild-type activity with cephalosporin C as substrate); Pseudomonas sp. [Ishii 1995]
- Y271F (Vmax/Km for cephalosporin C is 1.5fold lower than wild-type value, Vmax/Km for glutaryl-7-amino cephalosporanic acid is 5.4fold lower than wild-type value); Pseudomonas sp. [Pollegioni 2005]
- Y27V (Vmax/Km for cephalosporin C is 1.5fold lower than wild-type value, Vmax/Km for glutaryl-7-amino cephalosporanic acid is 2.1fold lower than wild-type value); Pseudomonas sp. [Pollegioni 2005]
- Y33F (beta-subunit mutant, 65.4% of the wild-type activity with glutaryl-7-aminocephalosporanic acid as substrate); Brevundimonas diminuta [Kim 2001b]
- Y33F (beta-subunit mutant, activity with glutaryl-7-aminocephalosporanic acid is 65.4% of the wild-type activity, no activity with cephalosporin C); Brevundimonas diminuta [Oh 2003]
- Y33I (beta-subunit mutant, 9.3% of the wild-type activity with glutaryl-7-aminocephalosporanic acid as substrate only partial intermolecular cleavage in posttranslational modification); Brevundimonas diminuta [Kim 2001b]
- Y33I (beta-subunit mutant, activity with glutaryl-7-aminocephalosporanic acid is 9.3% of the wild-type activity, activity with cephalosporin C is 90% of wild-type activity); Brevundimonas diminuta [Oh 2003]
- Y33S (beta-subunit mutant, no activity with glutaryl-7-aminocephalosporanic acid, activity with cephalosporin C is 120% of the wild-type activity); Brevundimonas diminuta [Oh 2003]
- Y33S (beta-subunit mutant, no intermolecular cleavage in posttranslational modification, no activity with glutaryl-7-aminocephalosporanic acid); Brevundimonas diminuta [Kim 2001b]
- Y57A (no hydrolysis of glutaryl-7-aminocephalosporanic acid); Brevibacillus laterosporus [Yau 2006]
- Y57F (no hydrolysis of glutaryl-7-aminocephalosporanic acid); Brevibacillus laterosporus [Yau 2006]

Subunits:
- 1 * 26000 + 1 * 58000, SDS-PAGE; Brevundimonas diminuta [Aramori 1992]
- 1 * 70000, SDS-PAGE; Brevibacillus laterosporus [Aramori 1992]
- a deep cavity constitutes the active site. The nucleophilic catalytic serine residue, Ser1beta, is situated at the base of the active site cavity; Pseudomonas sp. [Golden 2013]
- the enzym is composed of 54 kDa alpha-subunits and 20 kDa beta-subunits; Brevundimonas diminuta [Khatuntseva 2007]
- dimer (1 * 21000 + 1 * 35000, SDS-PAGE); Pseudomonas nitroreducens [Lee 1998]
- dimer (1 * 28000 + 1 * 58000, alpha- und beta-subunit, SDS-PAGE); Pseudomonas sp. SE83 [Zhu 2011]
- dimer (1 * 28000 + 1 * 61000, SDS-PAGE); Pseudomonas sp. [Aramori 1992]
- dimer (1 * 35000 + 1 * 21000, SDS-PAGE); Pseudomonas nitroreducens [Sonawane 2006]
- dimer (1 * 40000 + 1 * 22000, SDS-PAGE); Pseudomonas sp. [Ishiye 1992]
- dimer (1 * 54000 + 1 * 16000, SDS-PAGE); Pseudomonas sp. [Zheng 2007a]
- dimer (1 * 58000 + 1 * 26000, SDS-PAGE); Brevundimonas diminuta [Sonawane 2006]
- dimer (1 * 61000 + 1* 28000, SDS-PAGE); Pseudomonas sp. [Sonawane 2006]
- dimer (1 * 65000 + 1 * 24000); Pseudomonas sp. [Binder 1994]
- heterodimer; Pseudomonas sp. [Volonte 2008, Yin 2011]
- heterodimer (1 * 58000 + 1 * 28000, SDS-PAGE); Pseudomonas sp. [Zhu 2011, Wang 2012]
- heterodimer (alphabeta); Pseudomonas sp. [Golden 2013, Zhang 2014]
- heterodimer (alphabeta structure, but not linked via disulfide bridge and not separable by SDS-PAGE); Pseudomonas sp. [Luo 2014]
- monomer; Brevibacillus laterosporus [Sonawane 2006]

Molecular weight:
- 16000 Da (1 * 54000 + 1 * 16000, SDS-PAGE); Pseudomonas sp. [Zheng 2007a]
- 21000 Da (1 * 21000 + 1 * 35000, SDS-PAGE); Pseudomonas nitroreducens [Lee 1998]
- 21000 Da (1 * 35000 + 1 * 21000, SDS-PAGE); Pseudomonas nitroreducens [Sonawane 2006]
- 22000 Da (1 * 40000 + 1 * 22000, SDS-PAGE); Pseudomonas sp. [Ishiye 1992]
- 24000 Da (1 * 65000 + 1 * 24000); Pseudomonas sp. [Binder 1994]
- 26000 Da (1 * 26000 + 1 * 58000, SDS-PAGE); Brevundimonas diminuta [Aramori 1992]
- 26000 Da (1 * 58000 + 1 * 26000, SDS-PAGE); Brevundimonas diminuta [Sonawane 2006]
- 26000 Da (alpha-subunit, determined by SDS-PAGE); Pseudomonas sp. [Volonte 2008]
- 28000 Da (1 * 28000 + 1 * 58000, alpha- und beta-subunit, SDS-PAGE); Pseudomonas sp. SE83 [Zhu 2011]
- 28000 Da (1 * 28000 + 1 * 61000, SDS-PAGE); Pseudomonas sp. [Aramori 1992]
- 28000 Da (1 * 58000 + 1 * 28000, SDS-PAGE); Pseudomonas sp. [Zhu 2011, Wang 2012]
- 35000 Da (1 * 21000 + 1 * 35000, SDS-PAGE); Pseudomonas nitroreducens [Lee 1998]
- 35000 Da (1 * 35000 + 1 * 21000, SDS-PAGE); Pseudomonas nitroreducens [Sonawane 2006]
- 40000 Da (1 * 40000 + 1 * 22000, SDS-PAGE); Pseudomonas sp. [Ishiye 1992]
- 50000 Da (gel filtration); Brevibacillus laterosporus [Aramori 1992]
- 54000 Da (1 * 54000 + 1 * 16000, SDS-PAGE); Pseudomonas sp. [Zheng 2007a]
- 54000 Da (gel filtration); Pseudomonas sp., Brevundimonas diminuta [Aramori 1992]
- 58000 Da (1 * 26000 + 1 * 58000, SDS-PAGE); Brevundimonas diminuta [Aramori 1992]
- 58000 Da (1 * 28000 + 1 * 58000, alpha- und beta-subunit, SDS-PAGE); Pseudomonas sp. SE83 [Zhu 2011]
- 58000 Da (1 * 58000 + 1 * 26000, SDS-PAGE); Brevundimonas diminuta [Sonawane 2006]
- 58000 Da (1 * 58000 + 1 * 28000, SDS-PAGE); Pseudomonas sp. [Zhu 2011, Wang 2012]
- 58000 Da (SDS-PAGE); Pseudomonas nitroreducens [Sonawane 2006]
- 58000 Da (beta-subunit, determined by SDS-PAGE); Pseudomonas sp. [Volonte 2008]
- 58000 Da (gel filtration); Pseudomonas nitroreducens [Lee 1998]
- 61000 Da (1 * 28000 + 1 * 61000, SDS-PAGE); Pseudomonas sp. [Aramori 1992]
- 61000 Da (1 * 61000 + 1* 28000, SDS-PAGE); Pseudomonas sp. [Sonawane 2006]
- 65000 Da (1 * 65000 + 1 * 24000); Pseudomonas sp. [Binder 1994]
- 70000 Da (1 * 70000, SDS-PAGE); Brevibacillus laterosporus [Aramori 1992]
- 70000 Da (SDS-PAGE); Brevibacillus laterosporus, Pseudomonas sp. [Sonawane 2006, Zheng 2007a]
- 80000 Da; Micrococcus luteus [Gaurav 2010]
- 84000 Da (SDS-PAGE); Brevundimonas diminuta [Sonawane 2006]
- 89000 Da (SDS-PAGE); Pseudomonas sp. [Sonawane 2006]

pH optimum:
- 5; Pseudomonas nitroreducens [Chen 1995]
- 5.5; Pseudomonas nitroreducens [Lee 1998, Sonawane 2006]
- 6 (beta-subunit mutant enzyme R121A); Pseudomonas sp. [Zhang 2005]
- 7 (wild-type enzyme); Pseudomonas sp. [Zhang 2005]
- 7.5 (enzyme immobilized on cyanogen bromide agarose, enzyme immobilized on amino-epoxy Sepabead derivatives and enzyme and soluble enzyme); unidentified [Lopez-Gallego 2004]
- 7.6 (for the 7-aminocephalosporanic acid production); Micrococcus luteus [Gaurav 2010]
- 8; Pseudomonas sp., Achromobacter xylosoxidans, Pseudomonas sp. D13 [Binder 1994, Nupura 2008, Jobanputra 2015]
- 8 (assay at); Pseudomonas sp. SE83, Pseudomonas sp., Brevundimonas diminuta, Pseudomonas sp. N176 [Zhu 2011, Golden 2013, Conti 2014, Ma 2013, Tian 2017, Ma 2015, Conti 2015]
- 8 (beta-subunit mutant enzyme K198A); Pseudomonas sp. [Zhang 2005]
- 8 (immobilized enzyme); Pseudomonas sp. [Luo 2017]
- 8 (reaction with glutaryl-7-aminocephalosporanic acid); Brevibacillus laterosporus [Aramori 1992]
- 8 (recombinant free enzyme, assay at); Pseudomonas sp. SE83 [Luo 2018]
- 8 (soluble enzyme); Pseudomonas sp. [Park 2002]
- 8-8.5 (soluble enzyme and enzyme immobilized on silica gel modified by epoxide silanization); Pseudomonas sp. [Lim 2006]
- 8.3 (enzyme immobilized on silica gel modified with 3-aminopropyltriethoxysilane); Pseudomonas sp. [Park 2002]
- 8.5; Pseudomonas sp. [Wei 2015]
- 8.5 (assay at); Pseudomonas sp. [Wang 2012, Luo 2014, Zhang 2014]
- 8.5 (free enzyme); Pseudomonas sp. [Zhu 2011]
- 8.5 (immobilized enzyme CCA); Pseudomonas sp. SE83 [Chang 2019]
- 8.5 (recombinant immobilized enzyme, assay at); Pseudomonas sp. SE83 [Luo 2018]
- 8.5-9.5 (LX-1000EP-immobilized enzyme); Pseudomonas sp. [Zhu 2011]
- 8.5-9.5 (broad pH optimum, immobilized enzyme); Pseudomonas sp. SE83 [Zhu 2011]
- 9; Brevibacillus laterosporus, Brevundimonas diminuta [Sonawane 2006]
- 9 (beta-subunit mutant enzyme D286A); Pseudomonas sp. [Zhang 2005]
- 9 (reaction with glutaryl-7-aminocephalosporanic acid); Brevundimonas diminuta [Aramori 1992]
- 9-10 (reaction with glutaryl-7-aminocephalosporanic acid); Pseudomonas sp. [Aramori 1992]

pH range:
- pH-dependent activity profile for the enzyme immobilized on silica gel modified with 3-aminopropyltriethoxysilane is considerably expanded; Pseudomonas sp. [Park 2002]
- the immobilized enzyme is very sensitive to changing pH during the reaction. Proton-forming bioconversion reactions, like the CCA reaction, in pakced-bed reactors, drastic decreases in pH during continuous catalysis have to be avoided; Pseudomonas sp. SE83 [Chang 2019]
- 5-6 (pH 4.0: no activity, pH 5.0: maximal activity, pH 6.0: about 60% of maximal activity, pH 7: no activity); Pseudomonas nitroreducens [Chen 1995]
- 5-6 (pH 5.0: about 70% of maximal activity, pH 6.0: about 75% of maximal activity, pH 4.5: about 20% of maximal activity, pH 6.5: about 15% of maximal activity); Pseudomonas nitroreducens [Lee 1998]
- 6-10 (pH 6.0: soluble enzyme shows 35% of maximal activity, enzyme immobilized on silica gel modified with 3-aminopropyltriethoxysilane shows 60% of maximal activity, pH 10.0: soluble enzyme shows 67% of maximal activity, enzyme immobilized on silica gel modified with 3-aminopropyltriethoxysilane shows 75% of maximal activity); Pseudomonas sp. [Park 2002]
- 6-10 (pH 6.0: soluble enzyme shows about 35% of maximal activity, enzyme immobilized on silica gel modified by epoxide silanization shows about 65% of maximal activity, pH 10.0: soluble enzyme shows about 70% of maximal activity, enzyme immobilized on silica gel modified by epoxide silanization shows about 85% of maximal activity); Pseudomonas sp. [Lim 2006]
- 6-9 (pH 6.0: about 40% of maximal activity of enzyme immobilized on cyanogen bromide agarose, about 55% of maximal activity of soluble enzyme and enzyme immobilized on amino-epoxy Sepabead derivatives, pH 9.0: about 90% of maximal activity of soluble enzyme, about 70% of maximal activity of cyanogen bromide agarose derivatives); unidentified [Lopez-Gallego 2004]
- 6-9 (pH 6: about 50% of maximal activity, pH 90: about 90% of maximal activity, hydrolysis of glutaryl-7-aminocephalosporanic acid); Brevibacillus laterosporus [Aramori 1992]
- 7-9 (activity decrease from pH 7 to pH 9, synthesis of glutaryl-7-aminocephalosporanic acid); Pseudomonas sp. [Aramori 1992]
- 7-9 (activity decreases from pH 7 to pH 9, synthesis of glutaryl-7-aminocephalosporanic acid); Brevibacillus laterosporus [Aramori 1992]
- 8 (activity decrease from pH 7 to pH 9, synthesis of glutaryl-7-aminocephalosporanic acid); Brevundimonas diminuta [Aramori 1992]
- 8-10; Pseudomonas sp., Brevundimonas diminuta [Sonawane 2006]
- 8-10 (pH 8: about 50% of maximal activity, pH 9-10: maximal activity, hydrolysis of glutaryl-7-aminocephalosporanic acid); Pseudomonas sp. [Aramori 1992]

Temperature optimum:
- 20 °C (recombinant immobilized enzyme, assay at); Pseudomonas sp. SE83 [Luo 2018]
- 25 °C (assay at); Pseudomonas sp., Pseudomonas sp. N176 [Golden 2013, Conti 2014, Conti 2015]
- 25 °C (the production of 7-aminocephalosporanic acid is carried out at 25°C and pH 8.5 to avoid product degradation); Pseudomonas sp. SE83 [Zhu 2011]
- 28 °C; Pseudomonas sp. [Zhou 2007]
- 30 °C; Pseudomonas sp. D13 [Jobanputra 2015]
- 34 °C (for the 7-aminocephalosporanic acid production); Micrococcus luteus [Gaurav 2010]
- 37 °C; Pseudomonas sp. [Wei 2015]
- 37 °C (assay at); Pseudomonas sp. SE83, Pseudomonas sp., Brevundimonas diminuta, Pseudomonas sp. N176 [Zhu 2011, Wang 2012, Luo 2014, Ma 2013, Zhang 2014, Tian 2017, Ma 2015, Chang 2019]
- 37 °C (immobilized enzyme); Pseudomonas sp. [Luo 2017]
- 37 °C (recombinant free enzyme, assay at); Pseudomonas sp. SE83 [Luo 2018]
- 40 °C; Brevibacillus laterosporus, Brevundimonas diminuta, Achromobacter xylosoxidans [Aramori 1992, Sonawane 2006, Nupura 2008]
- 42 °C; Pseudomonas nitroreducens [Chen 1995]
- 42 °C (enzyme immobilized on cyanogen bromide agarose); unidentified [Lopez-Gallego 2004]
- 43 °C; Pseudomonas nitroreducens [Lee 1998, Sonawane 2006]
- 48 °C; Pseudomonas sp. [Aramori 1992, Sonawane 2006]
- 50 °C (free enzyme); Pseudomonas sp., Pseudomonas sp. SE83 [Zhu 2011]
- 50 °C (soluble enzyme and enzyme immobilized on silica gel modified by epoxide silanization); Pseudomonas sp. [Lim 2006]
- 50 °C (soluble enzyme and enzyme immobilized on silica gel modified with 3-aminopropyltriethoxysilane); Pseudomonas sp. [Park 2002]
- 52 °C (enzyme immobilized on amino-epoxy Sepabead derivatives); unidentified [Lopez-Gallego 2004]
- 55 °C (LX-1000EP-immobilized enzyme); Pseudomonas sp. [Zhu 2011]
- 55 °C (immobilized enzyme); Pseudomonas sp. SE83 [Zhu 2011]

Temperature range:
- 15-55 °C (15°C: about 40% of maximal activity, 30°C: about 55% of maximal activity, 45°C: about 75% of maximal activity, 55°C: about 30% of maximal activity); Pseudomonas nitroreducens [Lee 1998]
- 20-60 °C (20°C: soluble enzyme shows 35% of maximal activity, enzyme immobilized on silica gel modified with 3-aminopropyltriethoxysilane shows 45% of maximal activity, 60°C: soluble enzyme shows 20% of maximal activity, enzyme immobilized on silica gel modified with 3-aminopropyltriethoxysilane shows 40% of maximal activity); Pseudomonas sp. [Park 2002]
- 24-47 °C (24°C: about 50% of maximal activity, 47°C: about 60% of maximal activity, enzyme immobilized on cyanogen bromide agarose); unidentified [Lopez-Gallego 2004]
- 25-42 °C (25°C: about 55% of maximal activity, 48°C: about 30% of maximal activity); Pseudomonas nitroreducens [Chen 1995]
- 30-55 °C (30°C: about 45% of maximal activity, 55°C: about 70% of maximal activity); Pseudomonas sp., Brevibacillus laterosporus, Brevundimonas diminuta [Aramori 1992]
- 30-55 °C (30°C: soluble enzyme shows about 45% of maximal activity, enzyme immobilized on silica gel modified by epoxide silanization shows about 75% of maximal activity, 55°C: soluble enzyme shows about 40% of maximal activity, enzyme immobilized on silica gel modified by epoxide silanization shows about 55% of maximal activity); Pseudomonas sp. [Lim 2006]
- 47-57 °C (47°C: about 50% of maximal activity, 57°C: about 60% of maximal activity, enzyme immobilized on amino-epoxy Sepabead derivatives); unidentified [Lopez-Gallego 2004]

pI:
- 4.5 (isoelectric focusing); Brevundimonas diminuta [Aramori 1992]
- 4.6 (isoelectric focusing); Pseudomonas sp. [Ishiye 1992]
- 4.7 (isoelectric focusing); Brevibacillus laterosporus [Aramori 1992]
- 5.3 (isoelectric focusing, pH-range 3.5-9.5); Pseudomonas nitroreducens [Lee 1998]
- 6.5 (above, isoelectric focusing); Pseudomonas sp. [Aramori 1992]
- 8.5; Pseudomonas sp. [Binder 1994]

pH stability:
- the stability of the enzyme immobilized on silica gel modified with 3-aminopropyltriethoxysilane is significantly improved over its free form at lower pH values; Pseudomonas sp. [Park 2002]
- 10 (37°C, 125 min, 35% loss of wild-type activity, 10% loss of activity of mutant enzyme K198betaA); Pseudomonas sp. [Zhang 2005]
- 10 (37°C, 30 min, about 39% loss of activity); Pseudomonas nitroreducens [Lee 1998]
- 3.5 (37°C, 30 min, about 75% loss of activity); Pseudomonas nitroreducens [Lee 1998]
- 4-6.5 (37°C, 30 min, stable); Pseudomonas nitroreducens [Lee 1998]
- 5.5 (the enzyme activities of both free and immobilized enzymes are greatly reduced at pH 5.5); Pseudomonas sp. [Luo 2014]
- 6-8.5 (the purified wild-type enzyme is not stable, stability is increased by immobilization); Pseudomonas sp. [Luo 2017]
- 7 (37°C, 125 min, 10% loss of wild-type activity, 7% loss of activity of mutant enzyme K198betaA); Pseudomonas sp. [Zhang 2005]
- 7-11 (immobilized GLA shows good stability at pH value below 11.0); Pseudomonas sp. [Zheng 2007a]
- 7-8 (both forms of the enzyme, free and immobilized are partly inactivated between pH 7 and 8, while the immobilized CPC acylase shows good stability in solutions at pH 8-9.5); Pseudomonas sp. SE83 [Zhu 2011]
- 8 (37°C, 125 min, 13% loss of wild-type activity, 7% loss of activity of mutant enzyme K198betaA); Pseudomonas sp. [Zhang 2005]
- 8-9.5 (LX-1000EP-immobilized enzyme shows good stability in solutions at pH 8.0-9.5. after 2 h of incubation); Pseudomonas sp. [Zhu 2011]
- 8-9.5 (immobilized enzyme); Pseudomonas sp. SE83 [Zhu 2011]
- 9 (37°C, 125 min, 20% loss of wild-type activity, 3% loss of activity of mutant enzyme K198betaA); Pseudomonas sp. [Zhang 2005]

Thermal stability:
- single point mutations Asn2betaThr, Asn2betaVal, Cys470betaSer, Leu154betaPhe, and Leu180betaPhe in hydrophobic core regions, and Ala100alphaSer and Ala37betaSer in segment-segment interface regions, increase the Tm by 4.7-19.7°C, while combining these confirmed single mutations increases the Tm by up to 20.5°C. Construction of six multiple-point variants with negative calculated folding free energy changes; Pseudomonas sp. SE83 [Xu 2018]
- thermal stability of the enzyme immobilized on silica gel modified with 3-aminopropyltriethoxysilane is increased significantly compared to that of the soluble enzyme; Pseudomonas sp. [Park 2002]
- 10-37 °C (purified recombinant enzyme, the immobilized enzyme CCA is more labile at 37°C than at 20°C or 10°C); Pseudomonas sp. [Luo 2017]
- 15-40 °C (the LX-1000EP-immobilized enzyme is stable at temperatures up to 40°C (8% loss of activity after 2 h of incubation at 40°C)); Pseudomonas sp. [Zhu 2011]
- 25 °C (above 25°C the stability of the free enzyme decays sharply); Pseudomonas sp. SE83 [Zhu 2011]
- 25 °C (there is no fatal decrease of the enzyme stability up to 25°C. Above 25°C, the stability of the free enzyme decays sharply); Pseudomonas sp. [Zhu 2011]
- 30 °C (immobilized GLA shows good stability at temperature up to 30°C); Pseudomonas sp. [Zheng 2007a]
- 37 °C (1 h, soluble enzyme and enzyme immobilized on silica gel modified with 3-aminopropyltriethoxysilane are stable, t1/2 is 307.7 min for the soluble enzyme and 733.7 min for the immobilized enzyme); Pseudomonas sp. [Park 2002]
- 37 °C (60 min, soluble enzyme and enzyme immobilized on silica gel modified by epoxide silanization lose about 10% of its activity); Pseudomonas sp. [Lim 2006]
- 37 °C (half-life: 68.1 h (wild-type enzyme), 88.3 h (mutant enzyme R121betaA), 107.5 h (mutant enzyme K198betaA), 53.9 h (mutant enzyme D286betA)); Pseudomonas sp. [Zhang 2005]
- 37 °C (mutant enzyme E455L is unstable at); Pseudomonas sp. 130 [Mao 2004]
- 37 °C (pH 8.0, t1/2: 600 min for wild-type enzyme, 51 min for beta-subunit mutant enzyme W4A, 98 min for beta-subunit mutant enzyme W4L, 12 min for beta-subunit mutant enzyme W4T, 16 min for beta-subunit mutant enzyme W4F, 307 min for beta-subunit mutant enzyme W4H, 50 min for beta-subunit mutant enzyme W4Y); Pseudomonas sp. 130 [Huang 2002]
- 40 °C (immobilized enzyme, 92% activity remains, the free enzyme is nearly inactive); Pseudomonas sp. SE83 [Zhu 2011]
- 45 °C (free wild-type and mutant enzymes: pH 8.5, inactivation after 1 h, immobilized wild-type and mutant enzymes: pH 8.5, 30% and 10% activity remaing after 4 h); Pseudomonas sp. [Luo 2014]
- 45 °C (pH 7.0, complete inactivation of soluble enzyme after 2 h, complete inactivation of enzyme immobilized on CNBr activated agarose and of enzyme immobilized on glyoxyl agarose, 35% inactivation of enzyme immobilized on amino-epoxy Sepabeads, 60% inactivation of enzyme immobilized on glutaraldehyde activated agarose, 70% inactivation of enzyme immobilized on epoxy Sepabeads); unidentified [Lopez-Gallego 2004]
- 45 °C (t1/2 is 49.97 min for the soluble enzyme and 200 min for the immobilized enzyme); Pseudomonas sp. [Park 2002]
- 50 °C (1 h, less than 10% loss of activity at pH 6.0, about 60% less of activity at pH 5, about 35% loss of activity at pH 7, about 50% loss of activity at pH 8, about 90% loss of activity at pH 9); Pseudomonas sp. [Aramori 1992]
- 50 °C (1 h, less than 10% loss of activity at pH 7.0, about 20% less of activity at pH 5, about 35% loss of activity at pH 7, about 70% loss of activity at pH 8, about 90% loss of activity at pH 9); Brevibacillus laterosporus [Aramori 1992]
- 50 °C (1 h, stable at pH 9.0, about 45% less of activity at pH 6, about 15% loss of activity at pH 7, about 10% loss of activity at pH 8, about 60% loss of activity at pH 10); Brevundimonas diminuta [Aramori 1992]
- 50 °C (60 min, soluble enzyme loses 77% of its activity, enzyme immobilized on silica gel modified by epoxide silanization loses 60% of its activity); Pseudomonas sp. [Lim 2006]
- 50 °C (pH 5.5, 30 min, stable up to); Pseudomonas nitroreducens [Lee 1998]
- 50 °C (t1/2 is 29.72 min for the soluble enzyme and 65.9 min for the immobilized enzyme); Pseudomonas sp. [Park 2002]
- 50 °C (the immobilized enzyme, in the presence of inhibitors, has a higher thermostability than the control. The immobilized enzyme with sodium acetate shows a 31.7% increase in activity and a 25% increase with sodium bicarbonate. The increased stability and activity recovery in the process of immobilization might be attributed to the increase in the enzyme rigidity via binding of inhibitors with CCA at the active sites); Pseudomonas sp. SE83 [Luo 2018]
- 55 °C (1 h, soluble enzyme loses 77% of activity. t1/2 is 17.03 min for the soluble enzyme and 34.74 min for the immobilized enzyme); Pseudomonas sp. [Park 2002]
- 55 °C (pH 5.5, 30 min, about 55% loss of activity); Pseudomonas nitroreducens [Lee 1998]
- 60 °C (pH 5.5, 30 min, complete loss of activity); Pseudomonas nitroreducens [Lee 1998]
- 60 °C (pH 8.0, 6 h, 25 mM Tris-HCl, 22% inactivation of wild-type enzyme, 26% inactivation of mutant enzyme M164A, 29% inactivation of mutant enzyme M164G, 20% inactivation of mutant enzyme M164L, 29% inactivation of mutant enzyme M164N, 10% inactivation of mutant enzyme M164Q); Pseudomonas sp. [Saito 1996]
- 9 °C (the enzyme activity sharply drops on either side of pH 9); Brevibacillus laterosporus [Sonawane 2006]

Enzyme: EC 3.5.1.93: glutaryl-7-aminocephalosporanic-acid acylase.

References:
[Binder 1994] Binder, R.; Brown, J.; Romancik, G. Biochemical characterization of a glutaryl-7-aminocephalosporanic acid acylase from Pseudomonas strain BL072 (1994), Appl. Environ. Microbiol., 60, 1805-1809.
[Saito 1996] Saito, Y.; Fujimura, T.; Ishii, Y.; Noguchi, Y.; Miura, T.; Niwa, M.; Shimomura, K. Oxidative modification of a cephalosporin C acylase from Pseudomonas strain N176 and site-directed mutagenesis of the gene (1996), Appl. Environ. Microbiol., 62, 2919-2925.
[Zhang 2005] Zhang, W.; Liu, Y.; Zheng, H.; Yang, S.; Jiang, W. Improving the activity and stability of GL-7-ACA acylase CA130 by site-directed mutagenesis (2005), Appl. Environ. Microbiol., 71, 5290-5296.
[Oh 2003] Oh, B.; Kim, M.; Yoon, J.; Chung, K.; Shin, Y.; Lee, D.; Kim, Y. Deacylation activity of cephalosporin acylase to cephalosporin C is improved by changing the side-chain conformations of active-site residues (2003), Biochem. Biophys. Res. Commun., 310, 19-27.
[Park 2002] Park, S.W.; Choi, S.Y.; Chung, K.H.; H43ong, S.I.; Kim, S.W. Characteristics of GL-7-ACA acylase immobilized on silica gel through silanization (2002), Biochem. Eng. J., 11, 87-93.
[Ishiye 1992] Ishiye, M.; Niwa, M. Nucleotide sequence and expression in Escherichia coli of the cephalosporin acylase gene of a Pseudomonas strain (1992), Biochim. Biophys. Acta, 1132, 233-239.
[Lee 1998] Lee, Y.H.; Chang, T.S.; Liu, H.J.; Chu, W.S. An acidic glutaryl-7-aminocephalosporanic acid acylase from Pseudomonas nitroreducens (1998), Biotechnol. Appl. Biochem., 28, 113-118.
[Chen 1995] Chen, M.C.; Chen, L.L.; Lee, Y.H.; Wen, C.Y.; Chu, W.S. Screening and characterization of glutaryl-7-aminocephalosporanic acid acylase from Pseudomonas sp (1995), Biotechnol. Tech., 9, 859-862.
[Ishii 1995] Ishii, Y.; Saito, Y.; Fujimura, T.; Sasaki, H.; Noguchi, Y.; Yamada, H.; Niwa, M.; Shimomura, K. High-level production, chemical modification and site-directed mutagenesis of a cephalosporin C acylase from Pseudomonas strain N176 (1995), Eur. J. Biochem., 230, 773-778.
[Kim 2001b] Kim, S.; Kim, Y. Active site residues of cephalosporin acylase are critical not only for enzymatic catalysis but also for post-translational modification (2001), J. Biol. Chem., 276, 48376-48381.
[Huang 2002] Huang, X.; Zeng, R.; Ding, X.; Mao, X.; Ding, Y.; Rao, Z.; Xie, Y.; Jiang, W.; Zhao, G. Affinity alkylation of the Trp-B4 residue of the beta -subunit of the glutaryl 7-aminocephalosporanic acid acylase of Pseudomonas sp. 130 (2002), J. Biol. Chem., 277, 10256-10264.
[Lopez-Gallego 2004] Lopez-Gallego, F.; Betancor, L.; Hidalgo, A.; Mateo, C.; Guisan, J.M.; Fernandez-Lafuente, R. Optimization of an industrial biocatalyst of glutaryl acylase: Stabilization of the enzyme by multipoint covalent attachment onto new amino-epoxy Sepabeads (2004), J. Biotechnol., 111, 219-227.
[Aramori 1992] Aramori, I.; Fukagawa, M.; Tsumura, M.; Iwami, M.; Ono, H.; Ishitani, Y.; Koji, H.; Kohsaka, M.; Ueda, Y.; Imanaka, H. Comparative characterization of new glutaryl 7-ACA and cephalosporin C acylases (1992), J. Ferment. Bioeng., 73, 185-192.
[Mao 2004] Mao, X.; Wang, W.; Jiang, W.; Zhao, G.P. His23beta and Glu455beta of the Pseudomonas sp. 130 glutaryl-7-amino cephalosporanic acid acylase are crucially important for efficient autoproteolysis and enzymatic catalysis (2004), Protein J., 23, 197-204.
[Yau 2006] Yau, M.H.; Wang, J.; Tsang, P.W.; Fong, W.P. J1 acylase, a glutaryl-7-aminocephalosporanic acid acylase from Bacillus laterosporus J1, is a member of the alpha/beta-hydrolase fold superfamily (2006), FEBS Lett., 580, 1465-1471.
[Pollegioni 2005] Pollegioni, L.; Lorenzi, S.; Rosini, E.; Marcone, G.L.; Molla, G.; Verga, R.; Cabri, W.; Pilone, M.S. Evolution of an acylase active on cephalosporin C (2005), Protein Sci., 14, 3064-3076.
[Lim 2006] Lim, J.S.; Park, S.W.; Kim, S.W. Thermal and operational characteristics of glutaryl-7-aminocephalosporanic acid acylase immobilized on silica gel modified by epoxide silanization (2006), World J. Microbiol. Biotechnol., 22, 39-44.
[Khatuntseva 2007] Khatuntseva, S.A.; Eldarov, M.A.; Lopatin, S.A.; Zeinalov, O.A.; Skryabin, K.G. Cloning and expression of variants of the glutaryl-7-aminocephalosporic acid acylase of the bacterium Brevundimonas diminuta in Escherichia coli cells (2007), Appl. Biochem. Microbiol., 43, 414-421.
[Sonawane 2006] Sonawane, V.C. Enzymatic modifications of cephalosporins by cephalosporin acylase and other enzymes (2006), Crit. Rev. Biotechnol., 26, 95-120.
[Zhou 2007] Zhou, H.; Yu, H.; Luo, H.; Shi, Y.; Ma, X.; Shen, Z. Inducible and constitutive expression of glutaryl-7-aminocephalosporanic acid acylase by fusion to maltose-binding protein (2007), Enzyme Microb. Technol., 40, 555-562.
[Zheng 2007a] Zheng, H.; Chen, J.; Su, L.; Zhao, Y.; Yang, Y.; Zeng, H.Y.; Xu, G.; Yang, S.; Jiang, W. One-step purification and immobilization of his-tagged GL-7-ACA acylase (2007), Enzyme Microb. Technol., 41, 474-479.
[Nupura 2008] Nupura, H.; Asmita, T.; Sharath, B.; Asmita, P. Media optimization for the production of cephalosporin C acylase from a novel bacterial source: Alcaligenes xylosoxidans MTCC *491 (2008), Res. J. Biotechnol., 3, 16-21.
[Volonte 2008] Volonte, F.; Marinelli, F.; Gastaldo, L.; Sacchi, S.; Pilone, M.S.; Pollegioni, L.; Molla, G. Optimization of glutaryl-7-aminocephalosporanic acid acylase expression in E. coli (2008), Protein Expr. Purif., 61, 131-137.
[Gaurav 2010] Gaurav, K.; Kundu, K.; Kundu, S. Biosynthesis of cephalosporin-C acylase enzyme: optimal media design, purification, and characterization (2010), Artif. Cells Blood Substit. Immobil. Biotechnol., 38, 277-283.
[Zhu 2011] Zhu, X.; Luo, H.; Chang, Y.; Su, H.; Li, Q.; Yu, H.; Shen, Z. Characteristic of immobilized cephalosporin C acylase and its application in one-step enzymatic conversion of cephalosporin C to 7-aminocephalosporanic acid (2011), World J. Microbiol. Biotechnol., 27, 823-829.
[Yin 2011] Yin, J.; Deng, Z.; Zhao, G.; Huang, X. The N-terminal nucleophile serine of cephalosporin acylase executes the second autoproteolytic cleavage and acylpeptide hydrolysis (2011), J. Biol. Chem., 286, 24476-24486.
[Wang 2012] Wang, Y.; Yu, H.; Song, W.; An, M.; Zhang, J.; Luo, H.; Shen, Z. Overexpression of synthesized cephalosporin C acylase containing mutations in the substrate transport tunnel (2012), J. Biosci. Bioeng., 113, 36-41.
[Luo 2014] Luo, H.; Zhao, H.; Chang, Y.; Wang, Q.; Yu, H.; Shen, Z. Oriented immobilization and characterization of a poly-lysine-tagged cephalosporin C acylase on glyoxyl agarose support (2014), Appl. Biochem. Biotechnol., 175, 2114-2123.
[Golden 2013] Golden, E.; Paterson, R.; Tie, W.; Anandan, A.; Flematti, G.; Molla, G.; Rosini, E.; Pollegioni, L.; Vrielink, A. Structure of a class III engineered cephalosporin acylase: Comparisons with class I acylase and implications for differences in substrate specificity and catalytic activity (2013), Biochem. J., 451, 217-226.
[Conti 2014] Conti, G.; Pollegioni, L.; Molla, G.; Rosini, E. Strategic manipulation of an industrial biocatalyst - evolution of a cephalosporin C acylase (2014), FEBS J., 281, 2443-2455.
[Ma 2013] Ma, X.; Su, E.; Zhu, Y.; Deng, S.; Wei, D. High-level expression of glutaryl-7-aminocephalosporanic acid acylase from Pseudomonas diminuta NK703 in Escherichia coli by combined optimization strategies (2013), J. Biotechnol., 168, 607-615.
[Zhang 2014] Zhang, J.; Yu, H.; Wang, Y.; Luo, H.; Shen, Z. Determination of the second autoproteolytic cleavage site of cephalosporin C acylase and the effect of deleting its flanking residues in the alpha-C-terminal region (2014), J. Biotechnol., 184, 138-145.
[Tian 2017] Tian, Y.; Huang, X.; Li, Q.; Zhu, Y. Computational design of variants for cephalosporin C acylase from Pseudomonas strain N176 with improved stability and activity (2017), Appl. Microbiol. Biotechnol., 101, 621-632 .
[Jobanputra 2015] Jobanputra, A.; Vasait, R. Cephalosporin C acylase from Pseudomonas species production and enhancement of its activity by optimization of process parameters (2015), Biocatal. Agricult. Biotechnol., 4, 465-470 .
[Wei 2015] Wei, Y.; Luo, H.; Chang, Y.; Yu, H.; Shen, Z. Reversible immobilization of cephalosporin C acylase on epoxy supports coated with polyethyleneimine (2015), Biocatal. Biotransform., 33, 250-259 .
[Luo 2017] Luo, H.; Zhu, L.; Chang, Y.; Liu, X.; Liu, Z.; Sun, H.; Li, X.; Yu, H.; Shen, Z. Microenvironmental pH changes in immobilized cephalosporin C acylase during a proton-producing reaction and regulation by a two-stage catalytic process (2017), Biores. Technol., 223, 157-165 .
[Ma 2015] Ma, X.; Su, E.; Deng, S.; Wei, D. An effective method for extraction of glutaryl-7-aminocephalosporanic acid acylase from recombinant E. coli cells (2015), Biotechnol. Bioprocess Eng., 20, 718-724 .
[Chang 2019] Chang, Y.; Tong, S.; Luo, H.; Liu, Z.; Qin, B.; Zhu, L.; Sun, H.; Yu, H.; Shen, Z. Application of ammonium bicarbonate buffer as a smart microenvironmental pH regulator of immobilized cephalosporin C acylase catalysis in different reactors (2019), Biotechnol. Prog., 35, e2846 .
[Conti 2015] Conti, G.; Pollegioni, L.; Rosini, E. One-pot conversion of cephalosporin C by using an optimized two-enzyme process (2015), Catal. Sci. Technol., 5, 1854-1863 .
[Luo 2018] Luo, H.; Han, K.; Chang, Y.; Wang, Y.; Tong, S.; Nie, Z.; Wang, X.; Wei, Y.; Yu, H.; Shen, Z. Effects of inhibitors on the catalysis and immobilization of cephalosporin C acylase (2018), Chem. Biochem. Eng. Q., 32, 125-133 .
[Xu 2018] Xu, Z.; Tian, Y.; Zhu, Y. Computational design of thermostable mutants for cephalosporin C acylase from Pseudomonas strain SE83 (2018), Comput. Chem. Eng., 116, 112-121 .